Reaction: ATP + L-Citrulline + 3-Nitro-2-aminopropionate <-> Diphosphate + AMP + N(omega)-(L-Arginino)nitronate (SABIO-RK)

Bos taurus: argininosuccinate synthase (EC 6.3.4.5).
  - ATP + 3-Nitro-2-aminopropionate + L-Citrulline => N(omega)-(L-Arginino)nitronate + AMP + Diphosphate; rate law Michaelis-Menten; pH 7.1, 25 °C; Km(3-Nitro-2-aminopropionate) 0.00073 M, concentration(L-Citrulline) 0.001 M, concentration(ATP) 0.001 M
  - L-Citrulline + 3-Nitro-2-aminopropionate + ATP => AMP + Diphosphate + N(omega)-(L-Arginino)nitronate; rate law Michaelis-Menten; pH 8.3, 25 °C; Km(3-Nitro-2-aminopropionate) 0.000444 M, concentration(ATP) 0.001 M, concentration(L-Citrulline) 0.001 M